Transcription factor: MYBL2 (MYB proto-oncogene like 2)
Species: Homo sapiens
Database: CollecTRI
Content: signed transcription factor to target gene interactions collected from curated and text-mined resources

Activated targets (12):
- CDK1 (cyclin dependent kinase 1): ExTRI, GEREDB; PMID 15510213
- CCND1 (cyclin D1): ExTRI, NTNU curated, TRRUST; PMID 15922873
- AR (androgen receptor): ExTRI, GEREDB; PMID 17975021, 18945670
- MYC (MYC proto-oncogene, bHLH transcription factor): ExTRI, GEREDB, TRRUST; PMID 14769798, 1594249
- CCNB1 (cyclin B1): ExTRI, GEREDB; PMID 15510213, 17242210, 19252525
- MYBL2 (MYB proto-oncogene like 2): NTNU curated, TRRUST; PMID 15922873, 8910512
- CLU (clusterin): ExTRI, GOA, NTNU curated, SIGNOR; PMID 10770937, 15618219
- HSPA1A (heat shock protein family A (Hsp70) member 1A): GEREDB; PMID 8545114, 9121772
- FGF4 (fibroblast growth factor 4): ExTRI, GEREDB; PMID 11733503
- SFTPA1 (surfactant protein A1): GEREDB; PMID 10488087
- UCHL1 (ubiquitin C-terminal hydrolase L1): ExTRI, GEREDB; PMID 14512183
- ANPEP (alanyl aminopeptidase, membrane): GEREDB; PMID 9419419

Repressed targets (7):
- ERBB2 (erb-b2 receptor tyrosine kinase 2): ExTRI, GEREDB; PMID 7721862
- COL1A1 (collagen type I alpha 1 chain): ExTRI, GEREDB, NTNU curated, TRRUST; PMID 14613485, 9751116
- CCNB2 (cyclin B2): ExTRI, NTNU curated; PMID 20857481
- COL5A2 (collagen type V alpha 2 chain): GEREDB; PMID 12673206
- ELN (elastin): ExTRI, GEREDB; PMID 15615710
- E2F1 (E2F transcription factor 1): ExTRI, NTNU curated; PMID 17976373
- INTS7 (integrator complex subunit 7): ExTRI, GEREDB; PMID 18213392

Targets with no sign in the literature, counted as activated by default (34):
- ADRA1D (adrenoceptor alpha 1D): ExTRI; PMID 14613485, 9751116
- BCL2 (BCL2 apoptosis regulator): ExTRI; PMID 10344757, 15606792
- BIRC5 (baculoviral IAP repeat containing 5): ExTRI, NTNU curated; PMID 19252525
- CCNA1 (cyclin A1): ExTRI, GEREDB, TRRUST; PMID 11264176, 15922873
- CCND2 (cyclin D2): ExTRI, NTNU curated; PMID 20857481
- CDC25B (cell division cycle 25B): ExTRI; PMID 20857481
- CDK2 (cyclin dependent kinase 2): ExTRI; PMID 15922873, 20857481, 8816442, 9840932
- CDK9 (cyclin dependent kinase 9): ExTRI; PMID 10656684
- CDKN2A (cyclin dependent kinase inhibitor 2A): ExTRI; PMID 20734103
- DLST (dihydrolipoamide S-succinyltransferase): ExTRI; PMID 9188859
- DYM (dymeclin): ExTRI; PMID 15615710
- ERVK-11 (endogenous retrovirus group K member 11): ExTRI; PMID 8382794
- FGF2 (fibroblast growth factor 2): ExTRI; PMID 9751116
- GJA1 (gap junction protein alpha 1): ExTRI; PMID 15606792
- HSP90B2P (heat shock protein 90 beta family member 2, pseudogene): ExTRI; PMID 9121772
- IGFBP5 (insulin like growth factor binding protein 5): ExTRI; PMID 11973331
- LMO1 (LIM domain only 1): ExTRI; PMID 22023451
- LOX (lysyl oxidase): ExTRI; PMID 10643973
- MYB (MYB proto-oncogene, transcription factor): DoRothEA-A, HTRI; PMID 7655015
- NFYA (nuclear transcription factor Y subunit alpha): ExTRI; PMID 18342022
- NUCLEOLIN (nucleolin multifunctional protein): TRRUST; PMID 10660576
- PARP1 (poly(ADP-ribose) polymerase 1): ExTRI; PMID 10744766
- PLA2G4A (phospholipase A2 group IVA): ExTRI; PMID 14769798
- PLK1 (polo like kinase 1): ExTRI, NTNU curated; PMID 22513242
- POU5F1 (POU class 5 homeobox 1): GEREDB; PMID 18575582
- PSG1 (pregnancy specific beta-1-glycoprotein 1): TRRUST; PMID 14613485
- RB1 (RB transcriptional corepressor 1): ExTRI; PMID 11500496, 14506250, 8112300, 8632901
- SAR1B (secretion associated Ras related GTPase 1B): ExTRI; PMID 15922873
- SP1 (Sp1 transcription factor): ExTRI, TRRUST; PMID 14613485, 15922873
- SP3 (Sp3 transcription factor): ExTRI; PMID 18342022
- TIMM17A (translocase of inner mitochondrial membrane 17A): ExTRI; PMID 1425593
- TOM1 (target of myb1 membrane trafficking protein): ExTRI; PMID 12815265
- TP53 (tumor protein p53): GEREDB; PMID 18945670
- ZNF622 (zinc finger protein 622): ExTRI; PMID 12645566
